Curated chemical-gene interactions, Comparative Toxicogenomics Database
Organism: Cavia porcellus

Effects on cell and tissue processes:
- the compound results in increased negative regulation of excitatory postsynaptic potential, in Ileum, Myocytes, Smooth Muscle (PMID 6259338)
- Naloxone inhibits the reaction [the compound results in increased negative regulation of excitatory postsynaptic potential], in Ileum, Myocytes, Smooth Muscle (PMID 6259338)
- the compound affects regulation of calcium ion import, in Ileum, Myocytes, Smooth Muscle, Neurons (PMID 6259338)
- the compound affects small intestine smooth muscle contraction, in Ileum (PMID 24345467)

Compound: Morphine (MeSH D009020)
